Pathway: L-tryptophan biosynthesis
Organism: Mycobacterium tuberculosis (strain ATCC 25177 / H37Ra)

Class: Amino-acid biosynthesis

Sub-pathway: L-tryptophan from chorismate
Step 2 of 5: Anthranilate phosphoribosyltransferase, gene trpD (MRA_2208), UniProt A5U4M0, EC 2.4.2.18
  N-(5-phospho-beta-D-ribosyl)anthranilate + diphosphate = 5-phospho-alpha-D-ribose 1-diphosphate + anthranilate [RHEA:11768]
  Cofactors: Mg(2+)
  Evidence for the pathway: by sequence model
Step 3 of 5: Phosphoribosyl isomerase A, gene priA (MRA_1613), UniProt A5U2V9, EC 5.3.1.16, 5.3.1.24
  1-(5-phospho-beta-D-ribosyl)-5-[(5-phospho-beta-D-ribosylamino)methylideneamino]imidazole-4-carboxamide = 5-[(5-phospho-1-deoxy-D-ribulos-1-ylimino)methylamino]-1-(5-phospho-beta-D-ribosyl)imidazole-4-carboxamide [RHEA:15469]
  N-(5-phospho-beta-D-ribosyl)anthranilate = 1-(2-carboxyphenylamino)-1-deoxy-D-ribulose 5-phosphate [RHEA:21540]
  Location: Cytoplasm
  Evidence for the pathway: by sequence model
Step 4 of 5: Indole-3-glycerol phosphate synthase, gene trpC (MRA_1621), UniProt A5U2W7, EC 4.1.1.48
  1-(2-carboxyphenylamino)-1-deoxy-D-ribulose 5-phosphate + H(+) = (1S,2R)-1-C-(indol-3-yl)glycerol 3-phosphate + CO2 + H2O [RHEA:23476]
  Evidence for the pathway: by sequence model
Step 5 of 5: Tryptophan synthase alpha chain, gene trpA (MRA_1623), UniProt A5U2W9, EC 4.2.1.20
  (1S,2R)-1-C-(indol-3-yl)glycerol 3-phosphate + L-serine = D-glyceraldehyde 3-phosphate + L-tryptophan + H2O [RHEA:10532]
  Function: The alpha subunit is responsible for the aldol cleavage of indoleglycerol phosphate to indole and glyceraldehyde 3-phosphate.
  Evidence for the pathway: by sequence model
